Organism: Homo sapiens
Source: TCDB, family

Members (6):
1. ESYT1, ESYT2, ESYT3, MCTP2, SYTL2, SYTL4

Category: Extended-Synaptotagmin (E-Syt)